# beta-1,4-N-acetylglucosaminyltransferase
KEGG ortholog K07441
Symbol: ALG14
EC: 2.4.1.141

[Reactions catalysed]
  UDP-N-acetyl-D-glucosamine + N-Acetyl-D-glucosaminyldiphosphodolichol <=> UDP + N,N'-Chitobiosyldiphosphodolichol (R05970)

[Pathways]
  N-Glycan biosynthesis (map00510)
  Various types of N-glycan biosynthesis (map00513)
  Metabolic pathways (map01100)

[Modules]
  N-glycan precursor biosynthesis (M00055)

[Diseases]
  Congenital myasthenic syndrome (H00770)
  Syndromic intellectual developmental disorder (H02463)

[Functional classification]
  KEGG Orthology (KO) > Brite Hierarchies > Protein families: metabolism > Glycosyltransferases
  Enzymes > 2. Transferases > 2.4  Glycosyltransferases > 2.4.1  Hexosyltransferases > 2.4.1.141  N-acetylglucosaminyldiphosphodolichol N-acetylglucosaminyltransferase
  Glycosyltransferases > N-Glycan biosynthesis > Dol-linked oligosaccharide
  Glycosyltransferase reactions [br08203.html] > N-Acetylglucosaminyltransferase reactions

[Genes in model organisms]
  Homo sapiens (human): ALG14
  Mus musculus (house mouse): Alg14
  Drosophila melanogaster (fruit fly): Alg14
  Caenorhabditis elegans (nematode): algn-14
  Saccharomyces cerevisiae (budding yeast): ALG14
  Arabidopsis thaliana (thale cress): AT4G18230
  Rattus norvegicus (rat): Alg14
  Danio rerio (zebrafish): alg14
  Schizosaccharomyces pombe (fission yeast): alg14
  Oryza sativa japonica (Japanese rice): 4333143

[Cross-references]
  GO: 0004577
  CAZy: GT1

[References]
  Gao XD et al. Alg14 recruits Alg13 to the cytoplasmic face of the endoplasmic reticulum to form a novel bipartite UDP-N-acetylglucosamine transferase required for the second step of N-linked glycosylation. J Biol Chem 280:36254-62 (2005) doi:10.1074/jbc.M507569200
